Relations of Homo sapiens AKR1A1 in Recon X, through Pathway Commons
Pathway Commons derived these pairs by rule from the database's reactions. Any PMIDs belong to those reactions, and may not test the pair.

AKR1A1 catalyses a step that follows the step catalysed by ADA [PMID 12009299, 12381379, 12669231, 15016824]; ADH1A [PMID 1537826, 2296157, 9823300, 12071861, 15987839]; ADH1B [PMID 1537826, 2296157, 9823300, 12071861, 15987839]; ADH1C [PMID 1537826, 2296157, 9823300, 12071861, 15987839]; ADH4 [PMID 1537826, 2296157, 9823300, 12071861, 15987839]; ADH5 [PMID 1537826, 2296157, 9823300, 12071861, 15987839]; ADH6 [PMID 1537826, 2296157, 9823300, 12071861, 15987839]; ADH7 [PMID 1537826, 2296157, 9823300, 12071861, 15987839]; ADHFE1 [PMID 1537826, 2296157, 9823300, 12071861, 15987839]; AKR1B1 [PMID 1537826, 9823300, 12071861, 18276838, 37257577]; AKR7A2 [PMID 1537826, 2296157, 9823300, 12071861, 15987839]; ALDH1A3 [PMID 5498429, 12009299, 12669231]; ALDH3A1 [PMID 5498429, 12009299, 12669231]; ALDH3B1 [PMID 5498429, 12009299, 12669231]; ALDH3B2 [PMID 5498429, 12009299, 12669231]; AMPD1 [PMID 1400401, 2345176, 12009299, 12669231]; AMPD2 [PMID 1400401, 2345176, 12009299, 12669231]; AMPD3 [PMID 1400401, 2345176, 12009299, 12669231]; AOC1 [PMID 2051998, 3111885, 8920635, 9119395, 9131641, 9653080 and 9 more]; AOC2 [PMID 4156831, 8255365, 8920635, 9653080, 9924972, 10389141 and 7 more]; AOC3 [PMID 1537826, 2051998, 3111885, 4156831, 7040832, 8255365 and 21 more]; APRT [PMID 6014, 20958, 1537826, 4383524, 4391087, 7107625 and 6 more]; ATIC [PMID 9378707, 11948179, 12009299, 12669231, 14966129]; CDA [PMID 7923172, 8001985, 8422236, 12009299, 12669231, 14744791 and 1 more]; CTH [PMID 6461656, 10727430, 12009299, 12669231, 15189131].
AKR1A1 catalyses a step that follows the step catalysed by CYP2E1 [PMID 1537826, 8853285, 9823300, 12071861, 16037240]; DCTD [PMID 7642519, 7685356, 12009299, 12669231]; FTCD [PMID 12009299, 12669231, 14697341]; GANC [PMID 7018580, 9823300, 12071861, 12370436]; GBA1 [PMID 9823300, 12071861, 15982918]; GDA [PMID 10075721, 12009299, 12669231]; GMPS [PMID 12009299, 12669231]; GNE [PMID 4310599, 11278832, 12009299, 12669231]; GNPDA1 [PMID 9714720, 12009299, 12669231]; GNPDA2 [PMID 9714720, 12009299, 12669231]; GUK1 [PMID 12009299, 12669231]; HAL [PMID 8530107, 12009299, 12669231]; HIBCH [PMID 3888072, 12009299, 12669231]; HMBS [PMID 2875434, 12009299, 12669231]; HPRT1 [PMID 6014, 20958, 1537826, 3008106, 4383524, 4391087 and 10 more]; IDH1 [PMID 319948, 894284, 3003502, 4436326, 5114531, 12009299 and 1 more]; IDH2 [PMID 319948, 894284, 3003502, 4436326, 5114531, 12009299 and 1 more]; ITPA [PMID 11278832, 12009299, 12669231]; KL [PMID 1748675, 10191290, 10690708, 11087858, 11818531]; MAOA [PMID 4156831, 8255365, 8920635, 9653080, 9924972, 10389141 and 7 more]; MAOB [PMID 4156831, 8255365, 8920635, 9653080, 9924972, 10389141 and 8 more]; MIOX [PMID 1748675, 7669785, 15504367]; PDE10A [PMID 8786098, 8884271, 9210593, 9419816, 9624146, 9716380 and 12 more]; PDE11A [PMID 8786098, 8884271, 9210593, 9419816, 9624146, 9716380 and 12 more]; PDE1B [PMID 8786098, 8884271, 9210593, 9419816, 9624146, 9716380 and 12 more].
AKR1A1 catalyses a step that follows the step catalysed by PDE1C [PMID 8786098, 8884271, 9210593, 9419816, 9624146, 9716380 and 12 more]; PDE3A [PMID 8786098, 8884271, 9210593, 9419816, 9624146, 9716380 and 12 more]; PDE5A [PMID 8786098, 8884271, 9210593, 9419816, 9624146, 9716380 and 12 more]; PDE6A [PMID 8786098, 8884271, 9210593, 9419816, 9624146, 9716380 and 12 more]; PDE6B [PMID 8786098, 8884271, 9210593, 9419816, 9624146, 9716380 and 12 more]; PDE6C [PMID 8786098, 8884271, 9210593, 9419816, 9624146, 9716380 and 12 more]; PDE6D [PMID 8786098, 8884271, 9210593, 9419816, 9624146, 9716380 and 12 more]; PDE6G [PMID 8786098, 8884271, 9210593, 9419816, 9624146, 9716380 and 12 more]; PDE6H [PMID 8786098, 8884271, 9210593, 9419816, 9624146, 9716380 and 12 more]; PGGHG [PMID 9823300, 12071861]; PNPO [PMID 6380540, 12009299, 12669231]; PTGR3 [PMID 1537826, 2296157, 9823300, 12071861, 15987839]; PYGB [PMID 3346228, 9823300, 12071861]; PYGL [PMID 3346228, 9823300, 12071861]; PYGM [PMID 3346228, 9823300, 12071861]; RHBG [PMID 1417776, 8595899, 10444453, 11024028, 12009299, 12669231 and 3 more]; SDS [PMID 12009299, 12361482, 12669231]; SLC12A1 [PMID 7629105, 8640224, 10617769, 12009299, 12657561, 12669231 and 1 more]; SLC12A4 [PMID 8663127, 10187864, 10347194, 10600773, 12009299, 12657561 and 2 more]; SLC12A6 [PMID 8663127, 10187864, 10347194, 10600773, 12009299, 12657561 and 2 more]; SLC12A7 [PMID 8663127, 10187864, 10347194, 10600773, 12009299, 12657561 and 2 more]; SLC17A5 [PMID 1748675, 2768261, 10581036]; SLC24A2 [PMID 9478004, 10484410, 10662833, 11294880, 12009299, 12379639 and 2 more]; SLC2A1 [PMID 1701966, 2182619, 2656669, 3103217, 3170580, 3399500 and 27 more]; SLC2A10 [PMID 1701966, 2182619, 2656669, 3103217, 3170580, 3399500 and 26 more].
AKR1A1 catalyses a step that follows the step catalysed by SLC2A11 [PMID 1701966, 2182619, 2656669, 3103217, 3170580, 3399500 and 25 more]; SLC2A12 [PMID 1701966, 2182619, 2656669, 3103217, 3170580, 3399500 and 25 more]; SLC2A14 [PMID 1701966, 2182619, 2656669, 3103217, 3170580, 3399500 and 25 more]; SLC2A2 [PMID 1701966, 2182619, 2656669, 3103217, 3170580, 3399500 and 26 more]; SLC2A3 [PMID 1701966, 2182619, 2656669, 3103217, 3170580, 3399500 and 26 more]; SLC2A4 [PMID 1701966, 2182619, 2656669, 3103217, 3170580, 3399500 and 25 more]; SLC2A6 [PMID 1701966, 2182619, 2656669, 3103217, 3170580, 3399500 and 25 more]; SLC2A7 [PMID 1701966, 2182619, 2656669, 3103217, 3170580, 3399500 and 25 more]; SLC2A8 [PMID 1701966, 2182619, 2656669, 3103217, 3170580, 3399500 and 26 more]; SLC2A9 [PMID 1701966, 2182619, 2656669, 3103217, 3170580, 3399500 and 25 more]; SLC5A1 [PMID 2490366, 8063771, 9823300, 11024018, 11034615, 12071861 and 4 more]; SLC5A10 [PMID 1372904, 1415574, 7537337, 7789985, 8282810, 9823300 and 5 more]; SLC5A12 [PMID 1372904, 1415574, 7537337, 7789985, 8282810, 9823300 and 5 more]; SLC5A2 [PMID 1372904, 1415574, 7537337, 7789985, 8282810, 9823300 and 5 more]; SLC5A3 [PMID 1372904, 1415574, 7537337, 7789985, 8282810, 9823300 and 5 more]; SLC5A9 [PMID 1372904, 1415574, 7537337, 7789985, 8282810, 9823300 and 7 more]; SLC9A1 [PMID 2536298, 2581505, 7631746, 8199403, 8595899, 10444453 and 4 more]; SLC9A2 [PMID 2536298, 2581505, 7631746, 8199403, 8595899, 10444453 and 3 more]; SLC9A3 [PMID 2536298, 2581505, 7631746, 8199403, 8595899, 10444453 and 3 more].
AKR1A1 catalyses a step that precedes the step catalysed by ADH1A [PMID 1537826, 2296157, 9823300, 12071861, 15987839]; ADH1B [PMID 1537826, 2296157, 9823300, 12071861, 15987839]; ADH1C [PMID 1537826, 2296157, 9823300, 12071861, 15987839]; ADH4 [PMID 1537826, 2296157, 9823300, 12071861, 15987839]; ADH5 [PMID 1537826, 2296157, 9823300, 12071861, 15987839]; ADH6 [PMID 1537826, 2296157, 9823300, 12071861, 15987839]; ADH7 [PMID 1537826, 2296157, 9823300, 12071861, 15987839]; ADHFE1 [PMID 1537826, 2296157, 9823300, 12071861, 15987839]; ADSS2 [PMID 1592113, 12009299, 12669231]; AKR1B1 [PMID 1537826, 9823300, 12071861]; AKR7A2 [PMID 1537826, 9823300, 12071861]; ALDH1A1 [PMID 11003211, 12616643, 14576493, 19382904, 19382905]; ALDH1A2 [PMID 11003211, 12616643, 14576493, 19382904, 19382905]; ALDH1A3 [PMID 11003211, 12616643, 14576493, 19382904, 19382905]; ALDH3A1 [PMID 11003211, 12616643, 14576493, 19382904, 19382905]; ALDH3A2 [PMID 11003211, 12616643, 14576493, 19382904, 19382905]; ALDH3B1 [PMID 11003211, 12616643, 14576493, 19382904, 19382905]; ALDH3B2 [PMID 11003211, 12616643, 14576493, 19382904, 19382905]; ALDH7A1 [PMID 11003211, 12616643, 14576493, 19382904, 19382905]; ALDH9A1 [PMID 11003211, 12616643, 14576493, 19382904, 19382905]; ATIC [PMID 9378707, 11948179, 12009299, 12669231, 14966129]; CTPS1 [PMID 12009299, 12669231]; DCTD [PMID 7642519, 7685356, 12009299, 12669231]; GALK1 [PMID 4371022, 12704219]; GLUL [PMID 12009299, 12669231].
AKR1A1 catalyses a step that precedes the step catalysed by GUK1 [PMID 12009299, 12669231]; HIBCH [PMID 3888072, 12009299, 12669231]; IMPDH1 [PMID 12009299, 12669231, 16464785]; IMPDH2 [PMID 12009299, 12669231, 16464785]; KL [PMID 1748675, 10191290, 10690708, 11087858, 11818531]; LGSN [PMID 12009299, 12669231]; NT5C2 [PMID 8450671, 11133996, 12009299, 12669231]; PNPO [PMID 6380540, 12009299, 12669231]; PTGR3 [PMID 1537826, 2296157, 9823300, 12071861, 15987839]; RHBG [PMID 1417776, 8595899, 10444453, 11024028, 12009299, 12669231 and 3 more]; SLC12A1 [PMID 7629105, 8640224, 10617769, 12009299, 12657561, 12669231 and 1 more]; SLC12A4 [PMID 8663127, 10187864, 10347194, 10600773, 12009299, 12657561 and 2 more]; SLC12A6 [PMID 8663127, 10187864, 10347194, 10600773, 12009299, 12657561 and 2 more]; SLC12A7 [PMID 8663127, 10187864, 10347194, 10600773, 12009299, 12657561 and 2 more]; SLC17A5 [PMID 1748675, 2768261, 10581036]; SLC24A2 [PMID 9478004, 10484410, 10662833, 11294880, 12009299, 12379639 and 2 more]; SLC2A1 [PMID 1701966, 2182619, 3103217, 3170580, 3399500, 3839598 and 13 more]; SLC2A10 [PMID 1701966, 2182619, 3103217, 3170580, 3399500, 3839598 and 13 more]; SLC2A2 [PMID 1701966, 2182619, 3103217, 3170580, 3399500, 3839598 and 13 more]; SLC2A3 [PMID 1701966, 2182619, 3103217, 3170580, 3399500, 3839598 and 13 more]; SLC2A8 [PMID 1701966, 2182619, 3103217, 3170580, 3399500, 3839598 and 13 more]; SLC5A1 [PMID 2490366, 8063771, 11024018, 11034615, 12704219, 12748858]; SLC5A9 [PMID 12704219, 12748858, 15607332]; SLC9A1 [PMID 2536298, 2581505, 7631746, 8199403, 8595899, 10444453 and 3 more]; SLC9A2 [PMID 2536298, 2581505, 7631746, 8199403, 8595899, 10444453 and 3 more].
AKR1A1 catalyses a step that precedes the step catalysed by SLC9A3 [PMID 2536298, 2581505, 7631746, 8199403, 8595899, 10444453 and 3 more]; SORD [PMID 9823300, 12071861, 14965227].
AKR1A1 controls consumption of (R)-lactaldehyde [PMID 1537826, 9823300, 12071861]; 1-acyl-sn-glycerol 3-phosphate(2-) [PMID 7669785]; 1-acylglycerone 3-phosphate(2-) [PMID 7669785]; 1-alkyl-sn-glycerol 3-phosphate(2-) [PMID 3615425]; 1-alkylglycerone 3-phosphate(2-) [PMID 3615425]; D-galactopyranose [PMID 12704219]; D-glucopyranose [PMID 9823300, 12071861]; D-glucuronate [PMID 1748675, 7669785]; IMP(2-) [PMID 12009299, 12669231]; L-arabinose [PMID 9823300, 12071861, 12359133, 15234337]; L-gulonate [PMID 1748675]; ammonium [PMID 12009299, 12669231]; ethanol [PMID 11003211, 14576493, 19382904, 19382905]; galactitol [PMID 12704219]; guanosine 5'-monophosphate(2-) [PMID 12009299, 12669231]; hydroxyacetone [PMID 1537826, 9823300, 12071861]; methylglyoxal [PMID 1537826, 9823300, 10510318, 12071861, 29763686].
AKR1A1 controls production of (R)-propane-1,2-diol [PMID 1537826, 9823300, 12071861]; (S)-propane-1,2-diol [PMID 1537826, 9823300, 12071861]; 1-acyl-sn-glycerol 3-phosphate(2-) [PMID 7669785]; 1-acylglycerone 3-phosphate(2-) [PMID 7669785]; 1-alkyl-sn-glycerol 3-phosphate(2-) [PMID 3615425]; 1-alkylglycerone 3-phosphate(2-) [PMID 3615425]; D-galactopyranose [PMID 12704219]; D-glucitol [PMID 9823300, 12071861]; D-glucuronate [PMID 1748675]; IMP(2-) [PMID 12009299, 12669231]; L-arabinitol [PMID 9823300, 12071861, 12359133, 15234337]; L-gulonate [PMID 1748675, 7669785]; acetaldehyde [PMID 11003211, 14576493, 19382904, 19382905]; ammonium [PMID 12009299, 12669231]; galactitol [PMID 12704219]; guanosine 5'-monophosphate(2-) [PMID 12009299, 12669231]; hydroxyacetone [PMID 1537826, 9823300, 12071861].